Numerous biomonomers can now be produced as a result of metabolic and pathway engineering; examples discussed in this review are depicted here
Engineering microbial chemical factories to produce renewable “biomonomers”. Jake Adkins, et al. Front Microbiol. 2012;3:313. PMC3430982, F2

Numerous biomonomers can now be produced as a result of metabolic and pathway engineering; examples discussed in this review are depicted here. “Boxed” names signify molecules that have been produced directly from renewable resources, whereas others have been produced via a hybrid, biocatalytic-chemocatalytic approach.
